DEFB1: pathway-derived functional interactions
Reactome functional interaction network. Organism: Homo sapiens.

- DEFB1 is functionally linked, without direction, to [same complex, shared input] CCR6.